Organism: Arabidopsis thaliana
Source: PlantGSEA

Genes (29):
- ABI1 (Protein phosphatase 2C family protein)
- AT1G02960 (kinetochore protein)
- AT1G19230 (Riboflavin synthase-like superfamily protein)
- AT1G76250 (uncharacterized protein)
- AT3G44820 (Phototropic-responsive NPH3 family protein)
- AT3G45810 (ferric reductase-like transmembrane component family protein)
- AT4G25090 (Riboflavin synthase-like superfamily protein)
- AT4G39560 (Galactose oxidase/kelch repeat superfamily protein)
- AT5G05180 (myosin heavy chain, striated protein)
- AT5G13260 (myosin)
- AT5G59230 (transcription factor-like protein)
- AT5G60010 (ferric reductase-like transmembrane component family protein)
- CYP703A2 (cytochrome P450, family 703, subfamily A, polypeptide 2)
- CYP706A3 (cytochrome P450, family 706, subfamily A, polypeptide 3)
- GDH2 (glutamate dehydrogenase 2)
- MIRO1 (MIRO-related GTP-ase 1)
- MIRO2 (MIRO-related GTP-ase 2)
- MIRO3 (MIRO-related GTP-ase 3)
- NDB1 (NAD(P)H dehydrogenase B1)
- NDB2 (NAD(P)H dehydrogenase B2)
- NDB4 (NAD(P)H dehydrogenase B4)
- RBOH F (respiratory burst oxidase protein F)
- RBOHA (respiratory burst oxidase homolog A)
- RBOHB (respiratory burst oxidase-like protein)
- RBOHD (respiratory burst oxidase homologue D)
- RHD2 (NADPH/respiratory burst oxidase protein D)
- SETH6 (Phototropic-responsive NPH3 family protein)
- SUVH4 (histone-lysine N-methyltransferase, H3 lysine-9 specific SUVH4-like protein)
- TPC1 (two-pore channel 1)

Gene list: EF-HAND_CONTAINING_PROTEINS_GROUP_VI
EF-hand containing proteins ,Group VI
Collection: other
